Probable Xaa-Pro aminopeptidase P (gene AMPP, UniProt A6R035, HMDBP14094); also called AMPP, Aminopeptidase P, Aminoacylproline aminopeptidase, Prolidase

Organism: Histoplasma mississippiense
EC: 3.4.11.9
Specific function: Catalyzes the removal of a penultimate prolyl residue from the N-termini of peptides.
Domains: Peptidase_M24 (PF00557), Creatinase_N (PF01321), Peptidase_M24_C (PF16188)

Associated metabolites:
Prolyl; Tripeptide

Gene Ontology:
Molecular function: metal ion binding; metalloaminopeptidase activity

References:
PMID 19717792